tnfaip3 (ZFIN:ZDB-GENE-100212-2)
GO-CAM causal activity model. Organism: Danio rerio.

Annotated activities:
- tnfaip3 acts causally upstream of or within cranial skeletal system development [mutant phenotype: PMID 28450118]